Pathway: alpha-ribazole biosynthesis
Organism: Dehalococcoides mccartyi (strain CBDB1)

Class: Nucleoside biosynthesis

Sub-pathway: alpha-ribazole from 5,6-dimethylbenzimidazole
Step 1 of 2: Nicotinate-nucleotide--dimethylbenzimidazole phosphoribosyltransferase, gene cobT (cbdbA641), UniProt Q3ZX54, EC 2.4.2.21
  5,6-dimethylbenzimidazole + nicotinate beta-D-ribonucleotide = alpha-ribazole 5'-phosphate + nicotinate + H(+) [RHEA:11196]
  Function: Catalyzes the synthesis of alpha-ribazole-5'-phosphate from nicotinate mononucleotide (NAMN) and 5,6-dimethylbenzimidazole (DMB).
  Evidence for the pathway: by sequence model
